Class A basic helix-loop-helix protein 15 (gene BHLHA15, UniProt Q7RTS1, HMDBP07470, locus 7q21.3); also called Class B basic helix-loop-helix protein 8, MIST-1, Muscle, intestine and stomach expression 1, bHLHa15, bHLHb8

Organism: Homo sapiens
Location: Nucleus (Probable)
General function: Involved in transcription regulator activity
Specific function: Plays a role in controlling the transcriptional activity of MYOD1, ensuring that expanding myoblast populations remain undifferentiated. Repression may occur through muscle-specific E- box occupancy by homodimers. May also negatively regulate bHLH- mediated transcription through an N-terminal repressor domain. Serves as a key regulator of acinar cell function, stability, and identity. Also required for normal organelle localization in exocrine cells and for mitochondrial calcium ion transport. May function as a unique regulator of gene expression in several different embryonic and postnatal cell lineages. Binds to the E- box consensus sequence 5'-CANNTG-3'
Domains: HLH (PF00010)

Associated metabolites
Calcium

Gene Ontology
Component: nucleus; intracellular membrane-bounded organelle; membrane-bounded organelle; organelle
Function: transcription regulator activity
Process: regulation of transcription; regulation of gene expression; regulation of macromolecule metabolic process; regulation of metabolic process; regulation of biological process; biological regulation

References
PMID 15489334, PMID 12690205, PMID 12853948, PMID 14516699